Receptor: ACVR1C+ACVR2A+CFC1
Organism: Homo sapiens

Ligands in cell-cell communication lists:
- GDF1 (Embryonic growth/differentiation factor 1): listed by CellChatDB (via LIANA), CellChatDB v2, LIANA consensus; NODAL signalling; secreted signaling; KEGG: hsa04350; PMID 17287255
- GDF3 (Growth/differentiation factor 3): listed by CellChatDB (via LIANA), CellChatDB v2, LIANA consensus; NODAL signalling; secreted signaling; KEGG: hsa04350; PMID 17287255
- NODAL (Nodal homolog): listed by CellChatDB (via LIANA), CellChatDB v2, LIANA consensus; NODAL signalling; secreted signaling; KEGG: hsa04350; PMID 17287255